Organism: Janthinobacterium sp. (strain Marseille) (Minibacterium massiliensis)

Sub-pathway: L-homocysteine from S-adenosyl-L-homocysteine
Step 1 of 1: Adenosylhomocysteinase, gene ahcY (mma_3196), UniProt A6T2Y9, EC 3.13.2.1
  S-adenosyl-L-homocysteine + H2O = L-homocysteine + adenosine [RHEA:21708]
  Cofactors: NAD(+)
  Location: Cytoplasm
  Evidence for the pathway: by sequence model

Pathway: L-homocysteine biosynthesis (amino-acid biosynthesis) in Janthinobacterium sp. (strain Marseille) (Minibacterium massiliensis).
